BOLA3
Organism: Homo sapiens
Identifier: Q53S33
Protein name: BolA-like protein 3

Regulation collected from pathway and interaction resources:
- AR (Androgen receptor) regulates transcription of BOLA3 [HTRIdb; PMID 20610535]
- Binding partners, no direction known: GLRX5 [BioGRID, HINT, HuRI, IntAct; PMID 30137089, 27499296, 27532772, 27532773, 32296183, 34063696]

Intercellular roles and location: intracellular